Organism: Caenorhabditis elegans
Source: iPTMnet
Note: the organism is that of the substrates

Substrates (o-glycosylation sites) (1):
- skn-1 (BZIP domain-containing protein;Protein skinhead-1): S470 (RLIMS-P); T493 (RLIMS-P); PMID 28272406

Enzyme: ogt-1
